pyruvate formate-lyase / 2-ketobutyrate formate-lyase (Formate acetyltransferase 1, pflB, UniProt P09373)

Organism: Escherichia coli K-12
EC: 2.3.1.54
Copies in the complex: 2

Function
Involved in formate C-acetyltransferase activity. Acetyl-CoA + formate = CoA + pyruvate.

Reactions catalysed
2-Ketobutyric acid + Coenzyme A => Formic acid + Propionyl-CoA